Organism: Homo sapiens
Category: Metabolite Pathway / Disease

Proteins
Aldo-keto reductase family 1 member C4 (AKR1C4, P17516); 3-oxo-5-beta-steroid 4-dehydrogenase (AKR1D1, P51857); Cytochrome P450 11B2, mitochondrial (CYP11B2, P19099); Cytochrome P450 11B1, mitochondrial (CYP11B1, P15538); Corticosteroid 11-beta-dehydrogenase isozyme 1 (HSD11B1, P28845); Steroid 21-hydroxylase (CYP21A2, P08686); Steroid 17-alpha-hydroxylase/17,20 lyase (CYP17A1, P05093)

Description
Adrenal hyperplasia type 3, also called Congenital adrenal hyperplasia due to 21-hydroxylase deficiency, is caused by a defect in the CYP21A2 gene which codes for Steroid 21-hydroxylase (21-hydroxylase). Steroid 21-hydroxylase catalyzes hydroxylation of 17-hydroxyprogesterone to 11-deoxycortisol in the glucocorticoid pathway from pregnenolone to cortisol. It also catalyzes hydroxylation of progesterone to 11-deoxycorticosterone (DOC) in the mineralocorticoid pathway on its way from pregnenolone to aldosterone. A defect in this enzyme results in accumulation of 17-Hydroxyprogesterone, progesterone and 17a-Hydroxypregnenolone, androstenedione, and testosterone; decreased levels of cortexolone, deoxycorticosterone, aldosterone and cortisol. Symptoms include salt-wasting crises in infancy due to the lack of aldosterone, like spitting, poor weight gain, vomiting, severe dehydration, and circulatory collapse. The high level of testosterone results in virilization and genital ambiguity of female infants.

References
PMID 8731325, PMID 17666484, PMID 9851787, PMID 11397874, PMID 23044877, PMID 3061784, PMID 13092959, PMID 23770321, PMID 1944596, PMID 29162485, PMID 9226548, PMID 6282849, PMID 8274401, PMID 7650035, PMID 7626489, PMID 20522910, PMID 18407998, PMID 18848863, PMID 1594605, PMID 1346492

Pathway: Adrenal Hyperplasia Type 3 or Congenital Adrenal Hyperplasia Due to 21-Hydroxylase Deficiency (SMP0125797)